Organism: Homo sapiens

Complexes listed under this subunit:
1. Thrombospondin 2 complex: [this subunit] [ComplexPortal; PMID 14755292, 15094115]

Subunit: THBS2